MNXR113296: (2E,6E)-farnesyl-diphosphate diphosphate-lyase [cyclizing, (+)-T-muurolol-forming]

Reaction: diphosphate (MNXM11) + (+)-T-muurolol (MNXM4890) = (2E,6E)-farnesyl diphosphate (MNXM1363833) + H2O (WATER)
Mass and charge balanced.
Compounds:
- diphosphate (MNXM11; chebi:33019), HO7P2, charge -3, SMILES [H]OP(=O)([O-])OP(=O)([O-])[O-]
- (+)-T-muurolol (MNXM4890; chebi:63704), C15H26O, charge 0, SMILES CC1=C[C@@H]2[C@@H](C(C)C)CC[C@@](C)(O)[C@@H]2CC1
- (2E,6E)-farnesyl diphosphate (MNXM1363833; chebi:175763), C15H25O7P2, charge -3, SMILES CC(C)=CCC/C(C)=C/CC/C(C)=C/COP(=O)([O-])OP(=O)([O-])[O-]
- H2O (WATER; mnx:WATER), H2O, charge 0, SMILES [H]O[H]
EC numbers: 4.2.3.98 ((+)-T-muurolol synthase)

The same reaction in each source database:
- KEGG R09898 ((2E,6E)-farnesyl-diphosphate diphosphate-lyase [cyclizing, (+)-T-muurolol-forming]): trans,trans-Farnesyl diphosphate + H2O <=> (+)-T-Muurolol + Diphosphate
- MetaCyc RXN-12833: (2E,6E)-farnesyl diphosphate + H2O => (+)-tau-muurolol + diphosphate
- Rhea 32011: (2E,6E)-farnesyl diphosphate + H2O = (+)-T-muurolol + diphosphate
- ModelSEED rxn16736 ((2E,6E)-farnesyl-diphosphate diphosphate-lyase [cyclizing, (+)-T-muurolol-forming]; (+)-T-muurolol synthase; R09898): H2O + Farnesyldiphosphate = PPi + H+ + (+)-T-Muurolol
